Lcorl (MGI:MGI:2651932)
GO-CAM causal activity model. Organism: Mus musculus.

Annotated activities:
- Lcorl acts causally upstream of or within regulation of transcription by RNA polymerase II [PMID 12560079]
- Lcorl acts causally upstream of or within transcription by RNA polymerase II [PMID 12560079]